Organism: Bos taurus
Type: enzyme
General function: Involved in ARF GTPase activator activity
Specific function: Required for vesicle docking or fusion during acrosome biogenesis. May play a role in RNA trafficking or localization (By similarity).

Associated metabolites:
Zinc

Protein: Arf-GAP domain and FG repeats-containing protein 1 (gene AGFG1, UniProt Q2TA45, BMDBP02494)